Text mining of the figure suggests these Homo sapiens genes: HVCN1, SYK, PTEN, BACH2
Text mining of the figure suggests these Mus musculus genes: Hvcn1, oh, Syk, Pten, Bach2

Caption: ROS can be produced in B cells as a byproduct of mitochondrial function and by NADPH oxidases. It has been suggested that the Nox2-containing NADPH oxidase complex is responsible for the majority of ROS production in B cells. However the calcium- regulated NADPH oxidase Duox1 may play a role in specific B cell subsets (). Furthermore, the phenotypes of mice deficient in Ncf1 (an essential part of the Nox2 complex) or gp91phox (catalytic subunit of Nox2) differ from mice lacking the voltage-gated proton channel HVN1, which plays a role in maintaining NADPH oxidase activity (, , ). Thus, the exact mechanism of ROS production in B cells awaits further clarification. ROS produced downstream of the BCR serves as a signaling molecule and can affect B cell activation and function. Several lines of evidence suggest that Syk and the PI3K signaling pathways are activated in response to ROS, however the exact mechanism is not completely understood yet. Mitochondrial ROS can also affect cell fate by inhibiting Heme synthesis. Heme is known to inhibit Bach2 function and thereby relieving Bach2 mediating Blimp repression. Thus, increased ROS production can inhibit plasma cell development and favor class switch recombination by modulating Bach2 function. While ROS seems to contribute to B cell signaling and is essential for BCR mediated proliferation, excessive ROS production can lead to cell damage and ultimately to cell death. Abbreviations: ALA= Aminolevulinic acid, CoPIII= coproporphyrinogen III, mtDNA= mitochondrial DNA, PIX= protoporphyrin IX, SCoA= Succinyl coenzyme A.
Paper: The PI3K Pathway in B Cell Metabolism. Julia Jellusova, et al. Crit Rev Biochem Mol Biol. ;51(5):359-378. PMC5139348, F3
Pathway figure: PI3K Pathway in B Cell Metabolism
